Organism: Homo sapiens
Source: HPMR, role

Members (35):
CALCRL, CD9, CNTN1, CNTNAP1, GABBR1, GABBR2, HFE, IFNLR1, IL10RB, IL18R1, IL20RB, IL22RA1, ITGAM, ITGB2, KLRC1, KLRD1, LY96, MAGED1, NECTIN1, NECTIN4, PLXNB1, PTPRZ1, PVR, RAMP3, RELL1, RELL2, RELT, SELE, TFR2, TLR1, TLR2, TLR4, TLR6, TNFRSF4, UNC5A

Category: receptor